EC 3.6.3.B1: bacterial protein-transporting ATPase (BRENDA)
Class: Hydrolases > Acting on acid anhydrides > Acting on acid anhydrides to catalyse transmembrane movement of substances
Synonyms: ATPase SecA, chloroplast protein-transporting ATPase, PaSecA, preprotein translocase ATPase, preprotein translocation ATPase SecA, Sec translocase, SecA, SecA ATPase, SecA ATPase activity, SecA protein, SecA1, SecA1 ATPase, SecA2, SecA2 ATPase, translocation ATPase SecA, TtSecA